# Ltb4r1
Organism: Mus musculus

Ligands in cell-cell communication lists:
12-Keto-leukotriene B4: listed by MEBOCOST; metabolite receptor
12oxoLTB4 (made or released through Ptgr1): listed by CellChatDB v2; 12oxoLTB4 signalling; non-protein signaling; PMID 33037399
20-Hydroxy-leukotriene B4: listed by MEBOCOST; metabolite receptor
6-trans-Leukotriene B4: listed by MEBOCOST; metabolite receptor
Agt (Angiotensinogen): listed by NicheNet v1; predicted
Avp (Vasopressin-neurophysin 2-copeptin): listed by NicheNet v1; predicted
Cck (Cholecystokinin): listed by NicheNet v1; predicted
Edn1 (Endothelin-1): listed by NicheNet v1; predicted
Edn2 (Endothelin-2): listed by NicheNet v1; predicted
Edn3 (Endothelin-3): listed by NicheNet v1; predicted
F2 (Prothrombin): listed by NicheNet v1; predicted
Gast (Gastrin): listed by NicheNet v1; predicted
Gcg (Pro-glucagon): listed by NicheNet v1; predicted
Ghrl (Appetite-regulating hormone): listed by NicheNet v1; predicted
Gnrh1 (Progonadoliberin-1): listed by NicheNet v1; predicted
Grp (Gastrin-releasing peptide): listed by NicheNet v1; predicted
Hcrt (Hypocretin neuropeptide precursor): listed by NicheNet v1; predicted
LTB4 (made or released through Lta4h): listed by CellChatDB v2; CysLTs signalling; non-protein signaling; PMID 33753496
Leukotriene B4: listed by MEBOCOST; metabolite receptor
Nmb (Neuromedin-B): listed by NicheNet v1; predicted
Npff (Pro-FMRFamide-related neuropeptide FF): listed by NicheNet v1; predicted
Nts (Neurotensin/neuromedin N): listed by NicheNet v1; predicted
Oxt (Oxytocin-neurophysin 1): listed by NicheNet v1; predicted
Pmch (Pro-MCH): listed by NicheNet v1; predicted
Prok1 (Prokineticin-1): listed by NicheNet v1; predicted
Qrfp (Orexigenic neuropeptide QRFP): listed by NicheNet v1; predicted
Saa1 (Serum amyloid A-1 protein): listed by NicheNet v1; predicted
Trh (Pro-thyrotropin-releasing hormone): listed by NicheNet v1; predicted
Uts2 (Urotensin-2): listed by NicheNet v1; predicted
Uts2b (Urotensin-2B): listed by NicheNet v1; predicted
Xcl1 (Lymphotactin): listed by NicheNet v1; predicted